Possible Homo sapiens genes, matched automatically to the figure's text: NFKB2, REL, MAP2K4, FOS, FOSB, FOSL1, RELA, JUN, NFKB1, JUND, FOSL2, TXN, RELB, TNF, JUNB

Caption: Redox signaling in ECs and role of MnSOD. The figure shows a role of cellular redox modulation by relative levels of physiological H2O2 and pathological H2O2 in the cell and the pivotal role of MnSOD in the cell survival via MKK4 redox control in ECs. Blue arrows, survival pathways; red arrows, apoptotic pathways.
Paper: Thioredoxin Activates MKK4-NFκB Pathway in a Redox-dependent Manner to Control Manganese Superoxide Dismutase Gene Expression in Endothelial Cells. Venkatesh Kundumani-Sridharan, et al. J Biol Chem. 2015 Jul 10;290(28):17505-17519. PMC4498085, FIGURE 8
Pathway figure: Redox signaling in ECs and role of MnSOD
